Regulon: LiuR regulon
Organism: Burkholderia xenovorans LB400
Source: RegPrecise 3
Regulator type: Transcription factor
Regulation mode: repressor
Size: 12 genes in 3 operons
Method: comparative genomics reconstruction; positions are relative to the first gene's start codon
Biological process: Branched-chain amino acid degradation
Regulator family: MerR
Regulator locus tag: Bxe_A4252
Regulog: LiuR - Burkholderia

Regulated operons:
Operon liuR-aceK-cah-ivdA-Bxe_A4256-ivdC-Bxe_A4258
  Site: GTTGACGATAACGTAAAC at -68 (score 6)
  liuR (Bxe_A4252): Predicted transcriptional regulator LiuR of leucine degradation pathway, MerR family
  aceK (Bxe_A4253): Isocitrate dehydrogenase phosphatase (EC 2.7.11.5)/kinase (EC 3.1.3.-)
  cah (Bxe_A4254): Carbonic anhydrase (EC 4.2.1.1)
  ivdA (Bxe_A4255): Acetyl-CoA C-acyltransferase (EC 2.3.1.16)
  Bxe_A4256: Dehydrogenases with different specificities (related to short-chain alcohol dehydrogenases)
  ivdC (Bxe_A4257): Isovaleryl-CoA dehydrogenase (EC 1.3.99.10)
  Bxe_A4258: hypothetical protein
Operon liuA-liuB-liuC-liuD
  Site: ATTGACGCTTACGTAAAT at -163 (score 6.1)
  liuA (Bxe_B0960): Isovaleryl-CoA dehydrogenase (EC 1.3.99.10); Acyl-CoA dehydrogenase, short-chain specific (EC 1.3.99.2)
  liuB (Bxe_B0961): Methylcrotonyl-CoA carboxylase carboxyl transferase subunit (EC 6.4.1.4)
  liuC (Bxe_B0962): Methylglutaconyl-CoA hydratase (EC 4.2.1.18)
  liuD (Bxe_B0963): Methylcrotonyl-CoA carboxylase biotin-containing subunit (EC 6.4.1.4)
Operon aacS
  Site: CTTGACGTTTACGGAAAG at -176 (score 5.4)
  aacS (Bxe_A0042): Acetoacetyl-CoA synthetase [leucine] (EC 6.2.1.16)
